kcnma1a (ZFIN:ZDB-GENE-070202-9)
GO-CAM causal activity model. Organism: Danio rerio.

Annotated activities:
- kcnma1a acts causally upstream of or within response to auditory stimulus [PMID 24803460]